THRA (thyroid hormone receptor alpha)
Gallus gallus, PhosphoSitePlus regulatory sites

Protein type: DNA-binding; Nuclear receptor; Transcription factor
UniProt: NP_990644

Modified sites with a known effect (5):
- K128 acetylation: DLVLDDSkRVAKRKL | function: molecular association, regulation | process: carcinogenesis, inhibited; transcription, altered | protein binding: SMRT (disrupted); ACTR1A (induced) | other binding: DNA (induced) | note: induces transactivation and transrepression of transcription | PMID 19819978
- K132 acetylation: DDSKRVAkRKLIEEN | function: molecular association, regulation | process: carcinogenesis, inhibited; transcription, altered | protein binding: SMRT (disrupted); ACTR1A (induced) | other binding: DNA (induced) | note: induces transactivation and transrepression of transcription | PMID 19819978
- K134 acetylation: SKRVAKRkLIEENRE | function: molecular association, regulation | process: carcinogenesis, inhibited; transcription, altered | protein binding: SMRT (disrupted); ACTR1A (induced) | other binding: DNA (induced) | note: induces transactivation and transrepression of transcription | PMID 19819978
- K281 sumoylation: LSGEMAVkREQLKNG | domain Hormone_recep | function: molecular association, regulation | process: transcription, altered | protein binding: Src (induced); N-CoR1 (induced) | other binding: DNA (disrupted) | PMID 27843805
- K387 sumoylation: ASRFLHMkVECPTEL | domain Hormone_recep | function: molecular association, regulation | process: transcription, altered | protein binding: Src (induced); N-CoR1 (induced) | other binding: DNA (disrupted) | PMID 27843805
